14-methyl-3-oxo-hexa-decanoyl-ACP (cpd11516) in ModelSEED biochemistry

formula C28H51N2O9PRS, charge -1, mass 623.0

Formed in:
- Malonyl-acyl-carrierprotein- + 12-methyl-tetra-decanoyl-ACP <=> CO2 + ACP + 14-methyl-3-oxo-hexa-decanoyl-ACP (rxn05379, EC 2.3.1.0)
Consumed in:
- NADPH + H+ + 14-methyl-3-oxo-hexa-decanoyl-ACP <=> NADP + 14-methyl-3-hydroxy-hexa-decanoyl-ACP (rxn05380, EC 1.1.1.0)